Rhox8 (MGI:MGI:3579898)
Organism: Mus musculus
Type: Gene Ontology causal activity model

Annotated activities:
- Rhox8 acts causally upstream of or within regulation of gene expression (occurs in Sertoli cell; occurs in testis; input Sox9; input Gdf9) [PMID 25972016]
- Rhox8 acts causally upstream of or within sperm motility [PMID 25972016]
- Rhox8 acts causally upstream of or within spermatogenesis [PMID 25972016]
Other statements:
- Rhox8 (located in nucleus (part of Sertoli cell; part of testis)) [PMID 25972016]
- Rhox8 (located in nucleus (part of epithelial cell; part of epididymis)) [PMID 25972016]
- Rhox8 (located in nucleus (part of granulosa cell)) [PMID 23536368]
- Rhox8 (located in nucleus (part of theca cell)) [PMID 23536368]